Organism: Escherichia coli K-12
EC: 2.3.1.57
Copies in the complex: 4

Function:
Involved in N-acetyltransferase activity. Regulates polyamine concentration by their degradation. Acts on spermidine, forming N(1)- and N(8)-acetylspermidine.

Reactions catalysed:
Spermidine + Acetyl-CoA => N8-Acetylspermidine + Coenzyme A + Hydrogen Ion

Enzyme or complex: spermidine acetyltransferase (Spermidine N(1)-acetyltransferase, speG, UniProt P0A951)